Reaction: NADP+ + 5,6,7,8-Tetrahydrofolate <-> H+ + NADPH + Dihydrofolate (SABIO-RK) (part 2 of 4)

Homo sapiens: dihydrofolate reductase (EC 1.5.1.3).
  - H+ + NADPH + Dihydrofolate => 5,6,7,8-Tetrahydrofolate + NADP+; rate law Michaelis-Menten; pH 7.5, 25 °C; Km(NADPH) 2.5e-06 M, Vmax 2.917e-05 katal g^-1, concentration(NADPH) 0 to 7.4e-05 M, specific enz. activity 2.183e-11 katal g^-1, concentration(Dihydrofolate) 0.0001 M
  - NADPH + H+ + Dihydrofolate => 5,6,7,8-Tetrahydrofolate + NADP+; rate law Michaelis-Menten; pH 7.5, 25 °C; Km(Dihydrofolate) 1.1e-07 M, Vmax 2.917e-05 katal g^-1, concentration(Dihydrofolate) 0 to 1e-06 M, concentration(NADPH) 7.4e-05 M, specific enz. activity 2.183e-11 katal g^-1
  - H+ + Dihydrofolate + NADPH => 5,6,7,8-Tetrahydrofolate + NADP+; rate law Competitive inhibition; pH 7.5, 25 °C; Ki(Methotrexate) 6.1e-12 M, concentration(NADPH) 6.7e-05 M, concentration(Dihydrofolate) 0.0001 M
  - NADPH + Dihydrofolate + H+ => NADP+ + 5,6,7,8-Tetrahydrofolate; rate law Competitive inhibition; pH 7.5, 25 °C; concentration(Dihydrofolate) 0.0001 M, concentration(NADPH) 6.7e-05 M, Ki(Dichloromethotrexate) 2.6e-12 M
  - NADPH + Dihydrofolate + H+ => NADP+ + 5,6,7,8-Tetrahydrofolate; rate law Inhibition; pH 7.5, 25 °C; concentration(Dihydrofolate) 0.0001 M, Ki(Aminopterin) 7.8e-12 M, concentration(NADPH) 6.7e-05 M
  - H+ + Dihydrofolate + NADPH => NADP+ + 5,6,7,8-Tetrahydrofolate; rate law Inhibition; pH 7.5, 25 °C; Ki(4-(N-[(2,4-Diamino-6-pteridyl)methyl]-N-methylamino)benzoate) 7.8e-10 M, concentration(NADPH) 6.7e-05 M, concentration(Dihydrofolate) 0.0001 M
  - NADPH + Dihydrofolate + H+ => NADP+ + 5,6,7,8-Tetrahydrofolate; rate law Inhibition; pH 7.5, 25 °C; concentration(Dihydrofolate) 0.0001 M, concentration(NADPH) 6.7e-05 M, Ki(Pyrimethamine) 2.2e-09 M
  - H+ + NADPH + Dihydrofolate => 5,6,7,8-Tetrahydrofolate + NADP+; rate law Inhibition; pH 7.5, 25 °C; concentration(Dihydrofolate) 0.0001 M, Ki(Triamterene) 2e-08 M, concentration(NADPH) 6.7e-05 M
  - H+ + NADPH + Dihydrofolate => 5,6,7,8-Tetrahydrofolate + NADP+; rate law Inhibition; pH 7.5, 25 °C; concentration(NADPH) 6.7e-05 M, concentration(Dihydrofolate) 0.0001 M, Ki(Folate) 2.6e-08 M
  - NADPH + H+ + Dihydrofolate => 5,6,7,8-Tetrahydrofolate + NADP+; rate law Inhibition; pH 7.5, 25 °C; Ki(Pteroic acid) 1.8e-06 M, concentration(NADPH) 6.7e-05 M, concentration(Dihydrofolate) 0.0001 M
Homo sapiens: dihydrofolate reductase (EC 1.5.1.3), DHFR (P00374). Source: Correlations of inhibitor kinetics for Pneumocystis jirovecii and human dihydrofolate reductase with structural data for human active site mutant enzyme complexes (PMID 19196009).
  - H+ + Dihydrofolate + NADPH => NADP+ + 5,6,7,8-Tetrahydrofolate; rate law Michaelis-Menten; recombinant; pH 7.4, 37 °C; concentration(NADPH) 0.000117 M, kcat 40 ± 2.2 s^-1, concentration(Dihydrofolate) 0 to 9e-05 M, Km(Dihydrofolate) 2.7e-06 ± 5e-07 M, kcat/Km(Dihydrofolate) 1.5e+07 M^-1 s^-1
  - NADPH + Dihydrofolate + H+ => NADP+ + 5,6,7,8-Tetrahydrofolate; rate law Michaelis-Menten; recombinant; pH 7.4, 37 °C; concentration(Dihydrofolate) 1.8e-05 to 9e-05 M, kcat 40 ± 2.2 s^-1, Km(NADPH) 4e-06 ± 1.8e-06 M, concentration(NADPH) 0 to 0.000117 M
  - H+ + NADPH + Dihydrofolate => 5,6,7,8-Tetrahydrofolate + NADP+; concentration(Dihydrofolate) 0 to 9e-05 M, concentration(NADPH) 0.000117 M, Km(Dihydrofolate) 1.1e-06 ± 4e-07 M, kcat 35 ± 3.3 s^-1, kcat/Km(Dihydrofolate) 3.3e+07 M^-1 s^-1
  - NADPH + H+ + Dihydrofolate => NADP+ + 5,6,7,8-Tetrahydrofolate; Km(NADPH) 4.4e-06 ± 2e-06 M, concentration(Dihydrofolate) 1.8e-05 to 9e-05 M, kcat 35 ± 3.3 s^-1, concentration(NADPH) 0 to 0.000117 M
  - Dihydrofolate + NADPH + H+ => 5,6,7,8-Tetrahydrofolate + NADP+; Km(Dihydrofolate) 1.8e-07 ± 6e-08 M, kcat/Km(Dihydrofolate) 2.61e+08 M^-1 s^-1, concentration(Dihydrofolate) 0 to 9e-05 M, kcat 47 ± 5.3 s^-1, concentration(NADPH) 0.000117 M
  - NADPH + Dihydrofolate + H+ => 5,6,7,8-Tetrahydrofolate + NADP+; Km(NADPH) 6.3e-06 ± 5e-07 M, kcat 47 ± 5.3 s^-1, concentration(Dihydrofolate) 1.8e-05 to 9e-05 M, concentration(NADPH) 0 to 0.000117 M
  - H+ + Dihydrofolate + NADPH => NADP+ + 5,6,7,8-Tetrahydrofolate; kcat 27 ± 4.5 s^-1, concentration(NADPH) 0.000117 M, Km(Dihydrofolate) 1.6e-06 ± 4e-07 M, kcat/Km(Dihydrofolate) 1.7e+07 M^-1 s^-1, concentration(Dihydrofolate) 0 to 9e-05 M
  - Dihydrofolate + H+ + NADPH => 5,6,7,8-Tetrahydrofolate + NADP+; Km(NADPH) 4.6e-06 ± 2.2e-06 M, concentration(Dihydrofolate) 1.8e-05 to 9e-05 M, concentration(NADPH) 0 to 0.000117 M, kcat 27 ± 4.5 s^-1
  - H+ + Dihydrofolate + NADPH => 5,6,7,8-Tetrahydrofolate + NADP+; kcat/Km(Dihydrofolate) 6.3e+07 M^-1 s^-1, kcat 48 ± 4 s^-1, Km(Dihydrofolate) 7.6e-07 ± 2e-07 M, concentration(NADPH) 0.000117 M, concentration(Dihydrofolate) 0 to 9e-05 M
  - H+ + Dihydrofolate + NADPH => NADP+ + 5,6,7,8-Tetrahydrofolate; concentration(NADPH) 0 to 0.000117 M, Km(NADPH) 1.3e-05 ± 5e-07 M, kcat 48 ± 4 s^-1, concentration(Dihydrofolate) 1.8e-05 to 9e-05 M
  - NADPH + Dihydrofolate + H+ => NADP+ + 5,6,7,8-Tetrahydrofolate; Km(Dihydrofolate) 8.1e-07 ± 3e-07 M, concentration(Dihydrofolate) 0 to 9e-05 M, kcat 40 ± 7.5 s^-1, kcat/Km(Dihydrofolate) 4.9e+07 M^-1 s^-1, concentration(NADPH) 0.000117 M
  - NADPH + H+ + Dihydrofolate => NADP+ + 5,6,7,8-Tetrahydrofolate; kcat 40 ± 7.5 s^-1, Km(NADPH) 5.2e-06 ± 2.8e-06 M, concentration(NADPH) 0 to 0.000117 M, concentration(Dihydrofolate) 1.8e-05 to 9e-05 M
  - Dihydrofolate + H+ + NADPH => 5,6,7,8-Tetrahydrofolate + NADP+; concentration(NADPH) 0.000117 M, Km(Dihydrofolate) 4.9e-07 ± 5e-08 M, kcat/Km(Dihydrofolate) 8.8e+07 M^-1 s^-1, concentration(Dihydrofolate) 0 to 9e-05 M, kcat 43 ± 2.5 s^-1
  - Dihydrofolate + H+ + NADPH => 5,6,7,8-Tetrahydrofolate + NADP+; concentration(NADPH) 0 to 0.000117 M, concentration(Dihydrofolate) 1.8e-05 to 9e-05 M, Km(NADPH) 5.5e-06 ± 1.8e-06 M, kcat 43 ± 2.5 s^-1
  - H+ + NADPH + Dihydrofolate => NADP+ + 5,6,7,8-Tetrahydrofolate; inhibited by Trimethoprim; rate law Competitive inhibition; recombinant; pH 7.4, 37 °C; Ki(Trimethoprim) 5.2e-06 ± 7e-07 M, concentration(Dihydrofolate) 0 to 9e-05 M, kcat 40 ± 2.2 s^-1, Km(Dihydrofolate) 2.7e-06 ± 5e-07 M, concentration(NADPH) 0.000117 M
  - NADPH + H+ + Dihydrofolate => NADP+ + 5,6,7,8-Tetrahydrofolate; inhibited by Methotrexate; rate law Tight-binding; recombinant; pH 7.4, 37 °C; concentration(Dihydrofolate) 0 to 9e-05 M, Ki(Methotrexate) 9.3e-11 ± 2.1e-11 M, concentration(NADPH) 0.000117 M, kcat 40 ± 2.2 s^-1, Km(Dihydrofolate) 2.7e-06 ± 5e-07 M
  - H+ + NADPH + Dihydrofolate => NADP+ + 5,6,7,8-Tetrahydrofolate; inhibited by PY957; rate law Mixed inhibition; recombinant; pH 7.4, 37 °C; concentration(NADPH) 0.000117 M, Ki(PY957) 2.3e-07 ± 2e-08 M, concentration(Dihydrofolate) 0 to 9e-05 M, Km(Dihydrofolate) 2.7e-06 ± 5e-07 M, kcat 40 ± 2.2 s^-1
  - NADPH + Dihydrofolate + H+ => 5,6,7,8-Tetrahydrofolate + NADP+; inhibited by PY957; kcat 35 ± 3.3 s^-1, Ki(PY957) 3.5e-07 ± 1.3e-07 M, concentration(Dihydrofolate) 0 to 9e-05 M, concentration(NADPH) 0.000117 M, Km(Dihydrofolate) 1.1e-06 ± 4e-07 M
  - Dihydrofolate + NADPH + H+ => NADP+ + 5,6,7,8-Tetrahydrofolate; inhibited by Trimethoprim; kcat 35 ± 3.3 s^-1, concentration(NADPH) 0.000117 M, Km(Dihydrofolate) 1.1e-06 ± 4e-07 M, concentration(Dihydrofolate) 0 to 9e-05 M, Ki(Trimethoprim) 1.8e-06 ± 1e-07 M
  - H+ + NADPH + Dihydrofolate => 5,6,7,8-Tetrahydrofolate + NADP+; inhibited by Methotrexate; kcat 35 ± 3.3 s^-1, concentration(Dihydrofolate) 0 to 9e-05 M, Ki(Methotrexate) 4.7e-11 ± 8e-12 M, Km(Dihydrofolate) 1.1e-06 ± 4e-07 M, concentration(NADPH) 0.000117 M
  - NADPH + H+ + Dihydrofolate => 5,6,7,8-Tetrahydrofolate + NADP+; inhibited by Trimethoprim; Ki(Trimethoprim) 1.7e-07 ± 5e-10 M, Km(Dihydrofolate) 1.8e-07 ± 6e-08 M, kcat 47 ± 5.3 s^-1, concentration(Dihydrofolate) 0 to 9e-05 M, concentration(NADPH) 0.000117 M
  - H+ + Dihydrofolate + NADPH => NADP+ + 5,6,7,8-Tetrahydrofolate; inhibited by Methotrexate; concentration(NADPH) 0.000117 M, Km(Dihydrofolate) 1.8e-07 ± 6e-08 M, concentration(Dihydrofolate) 0 to 9e-05 M, kcat 47 ± 5.3 s^-1, Ki(Methotrexate) 3e-12 ± 4e-12 M
  - Dihydrofolate + NADPH + H+ => NADP+ + 5,6,7,8-Tetrahydrofolate; inhibited by PY957; kcat 47 ± 5.3 s^-1, Km(Dihydrofolate) 1.8e-07 ± 6e-08 M, concentration(NADPH) 0.000117 M, concentration(Dihydrofolate) 0 to 9e-05 M, Ki(PY957) 2.3e-08 ± 1.4e-08 M
  - NADPH + Dihydrofolate + H+ => NADP+ + 5,6,7,8-Tetrahydrofolate; inhibited by Trimethoprim; Km(Dihydrofolate) 1.6e-06 ± 4e-07 M, concentration(NADPH) 0.000117 M, concentration(Dihydrofolate) 0 to 9e-05 M, kcat 27 ± 4.5 s^-1, Ki(Trimethoprim) 1.2e-06 ± 1e-07 M
  - NADPH + H+ + Dihydrofolate => NADP+ + 5,6,7,8-Tetrahydrofolate; inhibited by Methotrexate; concentration(NADPH) 0.000117 M, Km(Dihydrofolate) 1.6e-06 ± 4e-07 M, Ki(Methotrexate) 4.7e-11 ± 7e-12 M, kcat 27 ± 4.5 s^-1, concentration(Dihydrofolate) 0 to 9e-05 M
  - H+ + NADPH + Dihydrofolate => 5,6,7,8-Tetrahydrofolate + NADP+; inhibited by PY957; Ki(PY957) 6.6e-08 ± 2e-09 M, concentration(Dihydrofolate) 0 to 9e-05 M, Km(Dihydrofolate) 1.6e-06 ± 4e-07 M, concentration(NADPH) 0.000117 M, kcat 27 ± 4.5 s^-1
  - H+ + NADPH + Dihydrofolate => 5,6,7,8-Tetrahydrofolate + NADP+; inhibited by Trimethoprim; concentration(Dihydrofolate) 0 to 9e-05 M, concentration(NADPH) 0.000117 M, Km(Dihydrofolate) 7.6e-07 ± 2e-07 M, kcat 48 ± 4 s^-1, Ki(Trimethoprim) 3.9e-07 ± 3e-08 M
  - NADPH + H+ + Dihydrofolate => 5,6,7,8-Tetrahydrofolate + NADP+; inhibited by Methotrexate; Ki(Methotrexate) 2e-12 ± 2e-13 M, Km(Dihydrofolate) 7.6e-07 ± 2e-07 M, concentration(Dihydrofolate) 0 to 9e-05 M, kcat 48 ± 4 s^-1, concentration(NADPH) 0.000117 M
  - NADPH + Dihydrofolate + H+ => NADP+ + 5,6,7,8-Tetrahydrofolate; inhibited by PY957; concentration(Dihydrofolate) 0 to 9e-05 M, Ki(PY957) 8.3e-09 ± 4e-10 M, kcat 48 ± 4 s^-1, concentration(NADPH) 0.000117 M, Km(Dihydrofolate) 7.6e-07 ± 2e-07 M
  - NADPH + H+ + Dihydrofolate => NADP+ + 5,6,7,8-Tetrahydrofolate; inhibited by Trimethoprim; Ki(Trimethoprim) 4.9e-07 ± 1.6e-07 M, kcat 40 ± 7.5 s^-1, Km(Dihydrofolate) 8.1e-07 ± 3e-07 M, concentration(NADPH) 0.000117 M, concentration(Dihydrofolate) 0 to 9e-05 M
  - H+ + Dihydrofolate + NADPH => NADP+ + 5,6,7,8-Tetrahydrofolate; inhibited by Methotrexate; kcat 40 ± 7.5 s^-1, Ki(Methotrexate) 2.9e-11 ± 6e-12 M, concentration(NADPH) 0.000117 M, concentration(Dihydrofolate) 0 to 9e-05 M, Km(Dihydrofolate) 8.1e-07 ± 3e-07 M
  - Dihydrofolate + NADPH + H+ => 5,6,7,8-Tetrahydrofolate + NADP+; inhibited by PY957; concentration(NADPH) 0.000117 M, kcat 40 ± 7.5 s^-1, Km(Dihydrofolate) 8.1e-07 ± 3e-07 M, Ki(PY957) 5.2e-09 ± 1.6e-09 M, concentration(Dihydrofolate) 0 to 9e-05 M
  - NADPH + Dihydrofolate + H+ => 5,6,7,8-Tetrahydrofolate + NADP+; inhibited by Trimethoprim; kcat 43 ± 2.5 s^-1, concentration(NADPH) 0.000117 M, Km(Dihydrofolate) 4.9e-07 ± 5e-08 M, concentration(Dihydrofolate) 0 to 9e-05 M, Ki(Trimethoprim) 6.5e-07 ± 1.8e-07 M
  - NADPH + H+ + Dihydrofolate => 5,6,7,8-Tetrahydrofolate + NADP+; inhibited by Methotrexate; Ki(Methotrexate) 1.9e-11 ± 6e-12 M, concentration(Dihydrofolate) 0 to 9e-05 M, kcat 43 ± 2.5 s^-1, concentration(NADPH) 0.000117 M, Km(Dihydrofolate) 4.9e-07 ± 5e-08 M
  - NADPH + Dihydrofolate + H+ => 5,6,7,8-Tetrahydrofolate + NADP+; inhibited by PY957; Ki(PY957) 1.3e-08 ± 3e-09 M, Km(Dihydrofolate) 4.9e-07 ± 5e-08 M, concentration(Dihydrofolate) 0 to 9e-05 M, concentration(NADPH) 0.000117 M, kcat 43 ± 2.5 s^-1
Homo sapiens: dihydrofolate reductase (EC 1.5.1.3), DHFR (P00374). Source: Multiple conformers in active site of human dihydrofolate reductase F31R/Q35E double mutant suggest structural basis for methotrexate resistance (PMID 19478082).
  - NADPH + H+ + Dihydrofolate => NADP+ + 5,6,7,8-Tetrahydrofolate; concentration(Dihydrofolate) 5e-08 to 1e-05 M, Km(Dihydrofolate) 1.1e-07 ± 6e-08 M, concentration(NADPH) 1e-05 M, kcat 1.9 ± 0.3 s^-1, kcat/Km(Dihydrofolate) 1.7e+07 ± 1.2e+07 M^-1 s^-1, concentration(Enzyme) 1e-09 M
  - H+ + NADPH + Dihydrofolate => NADP+ + 5,6,7,8-Tetrahydrofolate; inhibited by Methotrexate; Ki(Methotrexate) 1.1e-09 ± 6e-10 M, IC50(Methotrexate) 1.1e-06 ± 6e-07 M, concentration(Dihydrofolate) 0.0001 M, concentration(NADPH) 0.0001 M, concentration(Methotrexate) 2.5e-07 to 0.0001 M
  - NADPH + Dihydrofolate + H+ => NADP+ + 5,6,7,8-Tetrahydrofolate; kcat 4.6 ± 0.2 s^-1, Km(Dihydrofolate) 2.5e-07 ± 9e-08 M, concentration(NADPH) 1e-05 M, concentration(Enzyme) 1e-09 M, kcat/Km(Dihydrofolate) 1.8e+07 ± 7e+06 M^-1 s^-1, concentration(Dihydrofolate) 5e-08 to 1e-05 M
  - H+ + Dihydrofolate + NADPH => 5,6,7,8-Tetrahydrofolate + NADP+; inhibited by Methotrexate; IC50(Methotrexate) 1.9e-08 ± 4e-09 M, concentration(Methotrexate) 2.5e-07 to 0.0001 M, concentration(NADPH) 0.0001 M, Ki(Methotrexate) 4.8e-11 ± 9e-12 M, concentration(Dihydrofolate) 0.0001 M
Homo sapiens: dihydrofolate reductase (EC 1.5.1.3), DHFR (P00374). Source: Role of lysine-54 in determining cofactor specificity and binding in human dihydrofolate reductase (PMID 2124504).
  - Dihydrofolate + H+ + NADPH => 5,6,7,8-Tetrahydrofolate + NADP+; kcat/Km(NADPH) 1.2e+06 M^-1 s^-1, Km(NADPH) 1.5e-05 M, kcat 18.5 s^-1
  - Dihydrofolate + H+ + NADPH => 5,6,7,8-Tetrahydrofolate + NADP+; Ki(NADP+) 3e-05 M
  - NADPH + Dihydrofolate + H+ => 5,6,7,8-Tetrahydrofolate + NADP+; rate law Michaelis-Menten; recombinant; pH 7.5, 22 °C; Km(NADPH) 2.6e-07 M, kcat 7.4 s^-1, kcat/Km(NADPH) 2.85e+07 M^-1 s^-1
  - Dihydrofolate + NADPH + H+ => 5,6,7,8-Tetrahydrofolate + NADP+; rate law Michaelis-Menten; recombinant; pH 7.5, 22 °C; Km(Dihydrofolate) 3.2e-08 M
  - NADPH + Dihydrofolate + H+ => 5,6,7,8-Tetrahydrofolate + NADP+; rate law Competitive product inhibition; recombinant; pH 7.5, 22 °C; Ki(NADP+) 3.7e-07 M
Homo sapiens: dihydrofolate reductase (EC 1.5.1.3), DHFR (P00374). Source: Atypical transient state kinetics of recombinant human dihydrofolate reductase produced by hysteretic behavior. Comparison with dihydrofolate reductases from other sources (PMID 2492521).
  - H+ + Dihydrofolate + NADPH => 5,6,7,8-Tetrahydrofolate + NADP+; concentration(NADPH) 0.0001 M, kcat 15.1 s^-1, concentration(Enzyme) 5e-06 M, concentration(Dihydrofolate) 0.0001 M
  - H+ + NADPH + Dihydrofolate => 5,6,7,8-Tetrahydrofolate + NADP+; rate law Biphasic; recombinant; pH 7.65, 20 °C; concentration(Dihydrofolate) 0.0001 M, concentration(NADPH) 0.0001 M, concentration(unknown compound) 1.5e-05 M, kcat 7.9 s^-1, kcat 33.2 s^-1
  - NADPH + Dihydrofolate + H+ => NADP+ + 5,6,7,8-Tetrahydrofolate; rate law Product inhibition; recombinant; pH 7.65, 20 °C; Km(NADPH) 1.6e-07 M, concentration(unknown compound) 1e-06 M, concentration(NADP+) 0 to 2e-05 M, Ki(NADP+) 6e-05 ± 2e-06 M, concentration(NADPH) 5e-05 M, Ki(NADP+) 7.8e-05 ± 3e-06 M, concentration(Dihydrofolate) 5e-05 M, Ki(NADP+) 6.3e-05 ± 8e-06 M
  - Dihydrofolate + H+ + NADPH => NADP+ + 5,6,7,8-Tetrahydrofolate; rate law Biphasic; recombinant; pH 7.65, 20 °C; concentration(Dihydrofolate) 0.0001 M, kcat 31.2 s^-1, concentration(unknown compound) 1.6e-06 M, concentration(NADPH) 0.0001 M, kcat 11.6 s^-1
  - Dihydrofolate + NADPH + H+ => NADP+ + 5,6,7,8-Tetrahydrofolate; rate law Biphasic; recombinant; pH 7.65, 20 °C; concentration(NADPH) 0.0001 M, kcat 11.1 s^-1, concentration(unknown compound) 1.6e-06 M, concentration(Dihydrofolate) 0.0001 M, kcat 48.3 s^-1
  - NADPH + Dihydrofolate + H+ => NADP+ + 5,6,7,8-Tetrahydrofolate; rate law Biphasic; recombinant; pH 7.65, 20 °C; concentration(unknown compound) 1.6e-06 M, kcat 44.9 s^-1, kcat 11.1 s^-1, concentration(NADPH) 0.0001 M, concentration(Dihydrofolate) 0.0001 M
  - H+ + NADPH + Dihydrofolate => NADP+ + 5,6,7,8-Tetrahydrofolate; rate law Biphasic; recombinant; pH 7.65, 20 °C; concentration(unknown compound) 1.6e-06 M, concentration(Dihydrofolate) 0.0001 M, kcat 9.1 s^-1, concentration(NADPH) 0.0001 M, kcat 11.9 s^-1, concentration(NADP+) 1.5e-05 M
  - NADPH + H+ + Dihydrofolate => NADP+ + 5,6,7,8-Tetrahydrofolate; rate law Biphasic; recombinant; pH 7.65, 20 °C; kcat 71.3 s^-1, concentration(NADPH) 0.0001 M, concentration(5,6,7,8-Tetrahydrofolate) 1.5e-05 M, kcat 11.7 s^-1, concentration(unknown compound) 1.6e-06 M, concentration(Dihydrofolate) 0.0001 M
  - NADPH + H+ + Dihydrofolate => 5,6,7,8-Tetrahydrofolate + NADP+; rate law Biphasic; recombinant; pH 7.65, 20 °C; kcat 10.9 s^-1, concentration(Dihydrofolate) 0.0001 M, concentration(unknown compound) 1.6e-06 M, kcat 55 s^-1, concentration(NADPH) 0.0001 M, concentration(5,6,7,8-Tetrahydrofolate) 1.5e-05 M
  - H+ + Dihydrofolate + NADPH => 5,6,7,8-Tetrahydrofolate + NADP+; rate law Biphasic; recombinant; pH 7.65, 20 °C; concentration(NADP+) 1.5e-05 M, concentration(unknown compound) 1.6e-06 M, kcat 8 s^-1, kcat 8 s^-1, concentration(Dihydrofolate) 0.0001 M, concentration(NADPH) 0.0001 M
  - H+ + Dihydrofolate + NADPH => 5,6,7,8-Tetrahydrofolate + NADP+; rate law Biphasic; recombinant; pH 7.65, 20 °C; concentration(NADPH) 0.0001 M, concentration(5,6,7,8-Tetrahydrofolate) 1.5e-05 M, concentration(Dihydrofolate) 0.0001 M, kcat 8.6 s^-1, concentration(unknown compound) 1.6e-06 M, kcat 43.6 s^-1, concentration(NADP+) 1.5e-05 M
  - NADPH + Dihydrofolate + H+ => 5,6,7,8-Tetrahydrofolate + NADP+; rate law Biphasic; recombinant; pH 7.65, 20 °C; concentration(Dihydrofolate) 0.0001 M, concentration(NADPH) 0.0001 M, concentration(unknown compound) 1.6e-06 M, kcat 9 s^-1, kcat 42.8 s^-1
Homo sapiens: dihydrofolate reductase (EC 1.5.1.3), DHFR (P00374). Source: Methotrexate-resistant variants of human dihydrofolate reductase with substitutions of leucine 22. Kinetics, crystallography, and potential as selectable markers (PMID 7890613).
  - Dihydrofolate + NADPH + H+ => 5,6,7,8-Tetrahydrofolate + NADP+; concentration(NADPH) 0.0001 M, kcat 6.12 ± 0.16 s^-1, concentration(Dihydrofolate) 0 to 0.0001 M, Km(Dihydrofolate) 5.3e-07 ± 3e-08 M
  - H+ + NADPH + Dihydrofolate => 5,6,7,8-Tetrahydrofolate + NADP+; inhibited by Aminopterin; concentration(NADPH) 0.0001 M, concentration(Dihydrofolate) 0.0001 M, Ki(Aminopterin) 3.51e-09 ± 3.3e-10 M
  - Dihydrofolate + H+ + NADPH => NADP+ + 5,6,7,8-Tetrahydrofolate; kcat 6.12 ± 0.16 s^-1, Km(NADPH) 9.1e-07 ± 3e-08 M, concentration(Dihydrofolate) 0.0001 M, concentration(NADPH) 0 to 0.0001 M
  - H+ + Dihydrofolate + NADPH => 5,6,7,8-Tetrahydrofolate + NADP+; concentration(NADPH) 0.0001 M, concentration(Dihydrofolate) 0 to 0.0001 M, Km(Dihydrofolate) 4.2e-07 ± 1e-08 M, kcat 4.19 ± 0.27 s^-1
  - Dihydrofolate + NADPH + H+ => 5,6,7,8-Tetrahydrofolate + NADP+; concentration(NADPH) 0 to 0.0001 M, concentration(Dihydrofolate) 0.0001 M, Km(NADPH) 1.35e-06 ± 6e-08 M, kcat 4.19 ± 0.27 s^-1
  - H+ + Dihydrofolate + NADPH => 5,6,7,8-Tetrahydrofolate + NADP+; kcat 0.045 ± 0.005 s^-1, concentration(NADPH) 0 to 0.0001 M, concentration(Dihydrofolate) 0.0001 M, Km(NADPH) 1.2e-06 ± 2e-07 M
  - Dihydrofolate + NADPH + H+ => 5,6,7,8-Tetrahydrofolate + NADP+; kcat 0.045 ± 0.005 s^-1, Km(Dihydrofolate) 1.6e-06 ± 3e-07 M, concentration(Dihydrofolate) 0 to 0.0001 M, concentration(NADPH) 0.0001 M
  - NADPH + H+ + Dihydrofolate => NADP+ + 5,6,7,8-Tetrahydrofolate; inhibited by Aminopterin; rate law Inhibition; recombinant; pH 7.65, 20 °C; concentration(NADPH) 0.0001 M, Ki(Aminopterin) 1.46e-11 ± 1e-13 M, concentration(Dihydrofolate) 1e-05 M
  - H+ + Dihydrofolate + NADPH => 5,6,7,8-Tetrahydrofolate + NADP+; inhibited by Aminopterin; Ki(Aminopterin) 4.78e-10 ± 1.5e-11 M, concentration(NADPH) 0.0001 M, concentration(Dihydrofolate) 1e-05 M
  - NADPH + Dihydrofolate + H+ => NADP+ + 5,6,7,8-Tetrahydrofolate; inhibited by Aminopterin; concentration(NADPH) 0.0001 M, Ki(Aminopterin) 5.59e-09 ± 4.7e-10 M, concentration(Dihydrofolate) 1e-05 M
  - Dihydrofolate + NADPH + H+ => 5,6,7,8-Tetrahydrofolate + NADP+; inhibited by 10-Deaza-10-ethylaminopterin; concentration(NADPH) 0.0001 M, Ki(10-Deaza-10-ethylaminopterin) 2.12e-09 ± 8.6e-10 M, concentration(Dihydrofolate) 1e-05 M
  - H+ + NADPH + Dihydrofolate => NADP+ + 5,6,7,8-Tetrahydrofolate; inhibited by 10-Deaza-10-ethylaminopterin; Ki(10-Deaza-10-ethylaminopterin) 6.67e-10 ± 3.71e-10 M, concentration(Dihydrofolate) 1e-05 M, concentration(NADPH) 0.0001 M
  - Dihydrofolate + H+ + NADPH => 5,6,7,8-Tetrahydrofolate + NADP+; inhibited by 10-Deaza-10-ethylaminopterin; concentration(NADPH) 0.0001 M, Ki(10-Deaza-10-ethylaminopterin) 2.53e-09 ± 7.2e-10 M, concentration(Dihydrofolate) 1e-05 M
  - NADPH + Dihydrofolate + H+ => NADP+ + 5,6,7,8-Tetrahydrofolate; inhibited by Methotrexate; concentration(Dihydrofolate) 1e-05 M, concentration(NADPH) 0.0001 M, Ki(Methotrexate) 1.09e-08 ± 1.2e-09 M
  - NADPH + H+ + Dihydrofolate => NADP+ + 5,6,7,8-Tetrahydrofolate; inhibited by Methotrexate; Ki(Methotrexate) 5.46e-10 ± 9.5e-11 M, concentration(NADPH) 0.0001 M, concentration(Dihydrofolate) 1e-05 M
  - NADPH + Dihydrofolate + H+ => NADP+ + 5,6,7,8-Tetrahydrofolate; inhibited by Methotrexate; Ki(Methotrexate) 4.31e-09 ± 2.1e-10 M, concentration(Dihydrofolate) 1e-05 M, concentration(NADPH) 0.0001 M
  - H+ + Dihydrofolate + NADPH => 5,6,7,8-Tetrahydrofolate + NADP+; inhibited by Piritrexim; concentration(Dihydrofolate) 1e-05 M, Ki(Piritrexim) 3.5e-10 ± 9.1e-11 M, concentration(NADPH) 0.0001 M
  - NADPH + H+ + Dihydrofolate => 5,6,7,8-Tetrahydrofolate + NADP+; inhibited by Piritrexim; concentration(NADPH) 0.0001 M, Ki(Piritrexim) 6.59e-10 ± 5.57e-10 M, concentration(Dihydrofolate) 1e-05 M
  - NADPH + Dihydrofolate + H+ => 5,6,7,8-Tetrahydrofolate + NADP+; inhibited by Piritrexim; concentration(Dihydrofolate) 1e-05 M, concentration(NADPH) 0.0001 M, Ki(Piritrexim) 1.64e-08 ± 1.44e-08 M
  - Dihydrofolate + H+ + NADPH => 5,6,7,8-Tetrahydrofolate + NADP+; inhibited by Trimetrexate; concentration(NADPH) 0.0001 M, concentration(Dihydrofolate) 1e-05 M, Ki(Trimetrexate) 6.28e-09 ± 1.59e-09 M
  - H+ + NADPH + Dihydrofolate => NADP+ + 5,6,7,8-Tetrahydrofolate; inhibited by Trimetrexate; Ki(Trimetrexate) 1.4e-10 ± 8.7e-11 M, concentration(Dihydrofolate) 1e-05 M, concentration(NADPH) 0.0001 M
  - H+ + Dihydrofolate + NADPH => 5,6,7,8-Tetrahydrofolate + NADP+; inhibited by Trimetrexate; concentration(Dihydrofolate) 1e-05 M, concentration(NADPH) 0.0001 M, Ki(Trimetrexate) 1.44e-09 ± 5e-10 M
Homo sapiens: dihydrofolate reductase (EC 1.5.1.3), DHFR (P00374). Source: Structure-based design and synthesis of lipophilic 2,4-diamino-6-substituted quinazolines and their evaluation as inhibitors of dihydrofolate reductases and potential antitumor agents (PMID 9719595).
  - Dihydrofolate + H+ + NADPH => NADP+ + 5,6,7,8-Tetrahydrofolate; inhibited by 2,4-Diamino-6-[N-(benzyl)amino]quinazoline; IC50(2,4-Diamino-6-[N-(benzyl)amino]quinazoline) 2.4e-06 M, concentration(Dihydrofolate) 5e-05 M, concentration(NADPH) 8e-05 M
  - NADPH + H+ + Dihydrofolate => NADP+ + 5,6,7,8-Tetrahydrofolate; inhibited by 2,4-Diamino-6-[N-(2',5'-dimethoxybenzyl)amino]quinazoline; concentration(NADPH) 8e-05 M, IC50(2,4-Diamino-6-[N-(2',5'-dimethoxybenzyl)amino]quinazoline) 2.8e-05 M, concentration(Dihydrofolate) 5e-05 M
  - H+ + NADPH + Dihydrofolate => NADP+ + 5,6,7,8-Tetrahydrofolate; inhibited by 2,4-Diamino-6-[N-(3',5'-dimethoxybenzyl)amino]quinazoline; IC50(2,4-Diamino-6-[N-(3',5'-dimethoxybenzyl)amino]quinazoline) 2.8e-05 M, concentration(NADPH) 8e-05 M, concentration(Dihydrofolate) 5e-05 M
  - NADPH + Dihydrofolate + H+ => NADP+ + 5,6,7,8-Tetrahydrofolate; inhibited by 2,4-Diamino-6-[N-(2',4'-dimethoxybenzyl)amino]quinazoline; concentration(NADPH) 8e-05 M, concentration(Dihydrofolate) 5e-05 M, IC50(2,4-Diamino-6-[N-(2',4'-dimethoxybenzyl)amino]quinazoline) 2.6e-05 M
  - H+ + Dihydrofolate + NADPH => NADP+ + 5,6,7,8-Tetrahydrofolate; inhibited by 2,4-Diamino-6-[N-(3',4',5'-trimethoxybenzyl)amino]quinazoline; concentration(Dihydrofolate) 5e-05 M, concentration(NADPH) 8e-05 M, IC50(2,4-Diamino-6-[N-(3',4',5'-trimethoxybenzyl)amino]quinazoline) 2.3e-05 M
  - Dihydrofolate + NADPH + H+ => 5,6,7,8-Tetrahydrofolate + NADP+; inhibited by 2,4-Diamino-6-[N-(2',3',4'-trimethoxybenzyl)amino]quinazoline; IC50(2,4-Diamino-6-[N-(2',3',4'-trimethoxybenzyl)amino]quinazoline) 2.7e-05 M, concentration(Dihydrofolate) 5e-05 M, concentration(NADPH) 8e-05 M
  - Dihydrofolate + H+ + NADPH => NADP+ + 5,6,7,8-Tetrahydrofolate; inhibited by 2,4-Diamino-6-[N-(2',4',5'-trimethoxybenzyl)amino]quinazoline; concentration(Dihydrofolate) 5e-05 M, concentration(NADPH) 8e-05 M, IC50(2,4-Diamino-6-[N-(2',4',5'-trimethoxybenzyl)amino]quinazoline) 1.4e-06 M
  - NADPH + Dihydrofolate + H+ => NADP+ + 5,6,7,8-Tetrahydrofolate; inhibited by 2,4-Diamino-6-[N-(2',4',6'-trimethoxybenzyl)amino]quinazoline; concentration(Dihydrofolate) 5e-05 M, concentration(NADPH) 8e-05 M, IC50(2,4-Diamino-6-[N-(2',4',6'-trimethoxybenzyl)amino]quinazoline) 2.5e-05 M
  - H+ + Dihydrofolate + NADPH => NADP+ + 5,6,7,8-Tetrahydrofolate; inhibited by 2,4-Diamino-6-[N-(1'-naphthylmethylene)amino]quinazoline; IC50(2,4-Diamino-6-[N-(1'-naphthylmethylene)amino]quinazoline) 6e-07 M, concentration(NADPH) 8e-05 M, concentration(Dihydrofolate) 5e-05 M
  - Dihydrofolate + NADPH + H+ => 5,6,7,8-Tetrahydrofolate + NADP+; inhibited by 2,4-Diamino-6-[N-(2',5'-dimethoxybenzyl)-N-methylamino]quinazoline; concentration(Dihydrofolate) 5e-05 M, concentration(NADPH) 8e-05 M, IC50(2,4-Diamino-6-[N-(2',5'-dimethoxybenzyl)-N-methylamino]quinazoline) 2.6e-08 M
  - H+ + Dihydrofolate + NADPH => 5,6,7,8-Tetrahydrofolate + NADP+; inhibited by 2,4-Diamino-6-[N-(3',4'-dimethoxybenzyl)-N-methylamino]quinazoline; concentration(Dihydrofolate) 5e-05 M, IC50(2,4-Diamino-6-[N-(3',4'-dimethoxybenzyl)-N-methylamino]quinazoline) 1.1e-08 M, concentration(NADPH) 8e-05 M
  - Dihydrofolate + NADPH + H+ => NADP+ + 5,6,7,8-Tetrahydrofolate; inhibited by 2,4-Diamino-6-[N-(2',4'-dimethoxybenzyl)(methyl)amino]-quinazoline; IC50(2,4-Diamino-6-[N-(2',4'-dimethoxybenzyl)(methyl)amino]-quinazoline) 5e-08 M, concentration(Dihydrofolate) 5e-05 M, concentration(NADPH) 8e-05 M
  - H+ + NADPH + Dihydrofolate => NADP+ + 5,6,7,8-Tetrahydrofolate; inhibited by 2,4-Diamino-6-[N-(2',3',4'-trimethoxybenzyl)(methyl)amino]quinazoline; IC50(2,4-Diamino-6-[N-(2',3',4'-trimethoxybenzyl)(methyl)amino]quinazoline) 1.4e-07 M, concentration(Dihydrofolate) 5e-05 M, concentration(NADPH) 8e-05 M
  - Dihydrofolate + NADPH + H+ => 5,6,7,8-Tetrahydrofolate + NADP+; inhibited by 2,4-Diamino-6-[N-(2',3'-naphthyl)(methyl)amino]quinazoline; IC50(2,4-Diamino-6-[N-(2',3'-naphthyl)(methyl)amino]quinazoline) 2.7e-08 M, concentration(NADPH) 8e-05 M, concentration(Dihydrofolate) 5e-05 M
  - Dihydrofolate + NADPH + H+ => NADP+ + 5,6,7,8-Tetrahydrofolate; inhibited by Trimetrexate; concentration(NADPH) 8e-05 M, concentration(Dihydrofolate) 5e-05 M, IC50(Trimetrexate) 5.4e-08 M
  - Dihydrofolate + NADPH + H+ => 5,6,7,8-Tetrahydrofolate + NADP+; inhibited by Trimethoprim; concentration(Dihydrofolate) 5e-05 M, IC50(Trimethoprim) 0.00034 M, concentration(NADPH) 8e-05 M
  - NADPH + Dihydrofolate + H+ => NADP+ + 5,6,7,8-Tetrahydrofolate; inhibited by 2,4-Diamino-6-[N-(2',5'-dimethoxybenzyl)amino]pyrido[2,3-d]pyrimidine; IC50(2,4-Diamino-6-[N-(2',5'-dimethoxybenzyl)amino]pyrido[2,3-d]pyrimidine) 1.3e-05 M
  - H+ + NADPH + Dihydrofolate => 5,6,7,8-Tetrahydrofolate + NADP+; inhibited by 2,4-Diamino-6-[N-(3',4',5'-trimethoxybenzyl)amino]pyrido[2,3-d]pyrimidine; IC50(2,4-Diamino-6-[N-(3',4',5'-trimethoxybenzyl)amino]pyrido[2,3-d]pyrimidine) 7.6e-05 M
  - NADPH + Dihydrofolate + H+ => NADP+ + 5,6,7,8-Tetrahydrofolate; inhibited by 2,4-Diamino-6-[N-(2',5'-dimethoxybenzyl)-N-methylamino]pyrido[2,3-d]pyrimidine; IC50(2,4-Diamino-6-[N-(2',5'-dimethoxybenzyl)-N-methylamino]pyrido[2,3-d]pyrimidine) 8.5e-06 M
  - H+ + NADPH + Dihydrofolate => 5,6,7,8-Tetrahydrofolate + NADP+; inhibited by 2,4-Diamino-6-[N-(3',5'-dimethoxybenzyl)-N-methylamino]pyrido[2,3-d]pyrimidine; IC50(2,4-Diamino-6-[N-(3',5'-dimethoxybenzyl)-N-methylamino]pyrido[2,3-d]pyrimidine) 2.9e-06 M
Lactobacillus casei: dihydrofolate reductase (EC 1.5.1.3).
  - H+ + Dihydrofolate + NADPH => NADP+ + 5,6,7,8-Tetrahydrofolate; rate law Michaelis-Menten; pH 5.8, 25 °C; Km(Dihydrofolate) 3.4e-07 M, concentration(NADPH) 0.00014 M, Vmax 0.0004167 to 0.0005833 mol s^-1 g^-1, concentration(Dihydrofolate) 1e-05 to 0.00014 M
  - H+ + NADPH + Dihydrofolate => NADP+ + 5,6,7,8-Tetrahydrofolate; rate law Michaelis-Menten; pH 5.8, 25 °C; Km(NADPH) 1.7e-06 M, concentration(NADPH) 1e-05 to 0.00014 M, concentration(Dihydrofolate) 0.00014 M, Vmax 0.0004167 to 0.0005833 mol s^-1 g^-1
  - Dihydrofolate + NADPH + H+ => 5,6,7,8-Tetrahydrofolate + NADP+; rate law Michaelis-Menten; pH 5.8, 25 °C; Vmax 4.333e-05 mol s^-1 g^-1, concentration(NADPH) 0.00014 M, concentration(Dihydrofolate) 1e-05 to 0.00014 M, Km(Dihydrofolate) 5.6e-05 M
  - H+ + NADPH + Dihydrofolate => NADP+ + 5,6,7,8-Tetrahydrofolate; rate law Michaelis-Menten; pH 5.8, 25 °C; Km(NADPH) 6.4e-05 M, Vmax 4.333e-05 mol s^-1 g^-1, concentration(Dihydrofolate) 0.00014 M, concentration(NADPH) 1e-05 to 0.00014 M
  - Dihydrofolate + NADPH + H+ => NADP+ + 5,6,7,8-Tetrahydrofolate; rate law Michaelis-Menten; pH 5.8, 25 °C; concentration(NADPH) 0.00014 M, Vmax 6.333e-05 mol s^-1 g^-1, Km(Dihydrofolate) 2.7e-05 M, concentration(Dihydrofolate) 1e-05 to 0.00014 M
  - NADPH + H+ + Dihydrofolate => 5,6,7,8-Tetrahydrofolate + NADP+; rate law Michaelis-Menten; pH 5.8, 25 °C; concentration(NADPH) 1e-05 to 0.00014 M, Km(NADPH) 2.7e-05 M, concentration(Dihydrofolate) 0.00014 M, Vmax 6.333e-05 mol s^-1 g^-1
Lactobacillus casei: dihydrofolate reductase (EC 1.5.1.3), folA (P00381). Source: Atypical transient state kinetics of recombinant human dihydrofolate reductase produced by hysteretic behavior. Comparison with dihydrofolate reductases from other sources (PMID 2492521).
  - Dihydrofolate + NADPH + H+ => NADP+ + 5,6,7,8-Tetrahydrofolate; pH 7.5, 20 °C; concentration(Dihydrofolate) 5e-05 M, concentration(NADPH) 5e-05 M, kcat 0.4 s^-1, concentration(unknown compound) 5e-07 M
Lactobacillus casei: dihydrofolate reductase (EC 1.5.1.3), folA (P00381). Source: A kinetic study of wild-type and mutant dihydrofolate reductases from Lactobacillus casei (PMID 2505841).
  - NADPH + H+ + Dihydrofolate => NADP+ + 5,6,7,8-Tetrahydrofolate; rate law Michaelis-Menten; recombinant; 25 °C; concentration(NADPH) 5e-05 M, kcat/Km(Dihydrofolate) 3e+07 ± 5e+06 M^-1 s^-1, kcat 31 ± 2 s^-1, concentration(Dihydrofolate) 1e-06 to 5e-05 M
  - NADPH + H+ + Dihydrofolate => NADP+ + 5,6,7,8-Tetrahydrofolate; rate law Michaelis-Menten; recombinant; 25 °C; concentration(NADPH) 5e-05 M, kcat/Km(Dihydrofolate) 1.4e+07 M^-1 s^-1, concentration(Dihydrofolate) 1e-06 to 5e-05 M, kcat 32.5 s^-1
  - Dihydrofolate + H+ + NADPH => 5,6,7,8-Tetrahydrofolate + NADP+; concentration(Dihydrofolate) 1e-06 to 5e-05 M, concentration(NADPH) 0.0001 M, kcat/Km(Dihydrofolate) 5e+06 ± 1e+06 M^-1 s^-1, kcat 4.3 ± 0.7 s^-1
  - NADP+ + 5,6,7,8-Tetrahydrofolate => NADPH + H+ + Dihydrofolate; rate law Michaelis-Menten; recombinant; pH 10, 25 °C; concentration(NADP+) 0.002 M, concentration(5,6,7,8-Tetrahydrofolate) 0.00024 M, kcat 1.5 ± 0.3 s^-1
  - 5,6,7,8-Tetrahydrofolate + NADP+ => Dihydrofolate + H+ + NADPH; concentration(5,6,7,8-Tetrahydrofolate) 0.00024 M, kcat 0.015 ± 0.002 s^-1, concentration(NADP+) 0.002 M
  - H+ + Dihydrofolate + NADPH => NADP+ + 5,6,7,8-Tetrahydrofolate; Kd(Dihydrofolate) 4.4e-07 M
  - NADPH + H+ + Dihydrofolate => NADP+ + 5,6,7,8-Tetrahydrofolate; Kd(NADPH) 4.2e-06 ± 2e-07 M
  - NADP+ + 5,6,7,8-Tetrahydrofolate => NADPH + H+ + Dihydrofolate; Kd(NADP+) 3.4e-05 ± 6e-06 M